EC 2.7.1.171: protein-fructosamine 3-kinase

Reaction catalysed:
- N(6)-(D-fructosyl)-L-lysyl-[protein] + ATP = N(6)-(3-O-phospho-D-fructosyl)-L-lysyl-[protein] + ADP + H(+)
Other names: fructosamine 3-kinase
Comments:
- Nonenzymatic glycation is an important factor in the pathogenesis of diabetic complications.
- Key early intermediates in this process are fructosamines, such as [protein]-N(6)-D-fructosyl-L-lysine.
- Fructosamine-3-kinase is part of an ATP-dependent system for removing carbohydrates from nonenzymatically glycated proteins.
- The phosphorylation destablilizes the [protein]-N(6)-D-fructosyl-L-lysine adduct and leads to its spontaneous decomposition. cf. EC 2.7.1.172.
Class: Transferases (EC 2.-.-.-) > Transferring phosphorus-containing groups (EC 2.7.-.-) > Phosphotransferases with an alcohol group as acceptor (EC 2.7.1.-)
Rhea reactions: N(6)-(D-fructosyl)-L-lysyl-[protein] + ATP = N(6)-(3-O-phospho-D-fructosyl)-L-lysyl-[protein] + ADP + H(+) (RHEA:59832)

Swiss-Prot proteins (2 in 2 organisms):
- Homo sapiens (Human): FN3K (Q9H479)
- Mus musculus (Mouse): Fn3k (Q9ER35)
